Organism: Arabidopsis thaliana
Source: AraCyc 15.0

Reaction steps:
1. cyanate + hydrogencarbonate + H+ => carbamate + CO2 (EC 4.2.1.104)
   enzyme: cyanase, encoded by AT3G23490.1; Km hydrogencarbonate 790 µM, cyanate 940 µM; located in cytosol; evidence: experimental, PMID 21494323. Note: The activity of the enzyme measured at 27° is 2.286 U mg–1 [PMID 21494323]. The Vmax assayed at 27°, pH 7.7, and 5 mM KCNO is 38.20 nmol mg^–1 min^–1. The Vmax under the same reaction conditions in the presence of 5 mM NaHCO3 is 39.80 nmol mg^–1 min–1 [PMID 21494323].
   enzyme: cyanase, encoded by AT3G23490.1; evidence: computational
   follows step 3
2. carbamate + 2 H+ => ammonium + CO2 (EC 4.2.1.104; spontaneous)
   part of the overall reaction cyanate + hydrogencarbonate + 3 H+ => ammonium + 2 CO2
   enzyme: cyanase, encoded by AT3G23490.1; evidence: computational
3. CO2 + H2O <=> hydrogencarbonate + H+ (EC 4.2.1.1)
   enzyme: carbonate dehydratase, encoded by CA1 (AT3G01500.2); evidence: computational

Genes (2): CYN, CA1

The pathway described above is: cyanate degradation

Identifier: CYANCAT-PWY
Synonyms: cyanate catabolism
Pathway class: Detoxification; Nitrogen Compound Metabolism
Evidence: author statement, experimental
References: PMID 12232176, 8673298, 12147257, 17407539, 15604675, 16407270, 1463847, 8029363, 7520589, 15821992

Summary:
General background: The catabolic activities involved in the degradation of cyanate in plants correspond to the outlined pathway in microorganisms [PMID 12232176]. The first enzyme, catalyzing the hydratation of cyanate to form the intermediate carbamate and final products ammonia and carbon dioxide (former EC 4.3.99.1 has been changed to the present EC 4.2.1.104) has not yet been identified in Arabidopsis. The second step catalyzed by carbonic anhydrase (syn. carbonate dehydratase - EC 4.2.1.1) comprises the reversible hydration of CO2 to bicarbonate, a reaction underlying many diverse physiological processes [PMID 8673298].

About the pathway: Carbonic anhydrases (CA's) in plants are divided into three groups, α-CA, β-CA and γ-CA. Carbon anhydrases are zinc metalloenzymes representing one of the most abundant soluble proteins in leaves of higher plants. Although identified in the three domains of life: archaea, bacteria and plants, underlining their vital metabolic importance, none of the carbonic anhydrases have been characterized in plants on a biochemical basis. However, their various functions exceeding the mere detoxification of cyanate has been the late focus in research elucidating the catalytic function [PMID 12147257] and role of CA's in plant metabolism. 

To date eight α-CAs, six β-CAs [PMID 17407539] and three γ-CAs (plus two γ-CA like proteins) [PMID 15604675] [PMID 16407270] have been identified in Arabidopsis thaliana. The familie of β-CA, restricted to plants and other eucaryotes [PMID 8673298] has been found to be involved in maintaining the supply of CO2 for Rubisco in the chloroplast [PMID 1463847] [PMID 8029363] or as a cytosolic enzyme catalyzing bicarbonate synthesis to feed the PEP carboxylase [PMID 7520589]. Β-carbonic anhydrases are targeted toward chloroplast (βCA1, βCA5), cytosol (β-CA2, β-CA3), plasma membrane (β-CA4) and mitochondria (β-CA6). This targeting and specific induced expression of those genes indicates that β-CA's play particular roles in the various compartments, tissues and organs of plants [PMID 17407539].

The γ-CA's, including the γ-CA like proteins have been demonstrated to be part of the complex of mitochondrial complex I [PMID 15821992] forming one out of three subcomplexes, i.e. the spherical extra matrix domain [PMID 16407270].
